ADAMTS1
Organism: Homo sapiens
Protein name: A disintegrin and metalloproteinase with thrombospondin motifs 1

Ligands in cell-cell communication lists:
1. FURIN (Furin): listed by NicheNet v2